MAG2
Saccharomyces cerevisiae S288C, Gene Ontology annotations (SGD)

Regulator gene: S000004419, RING-type E3 ubiquitin transferase MAG2

Targets (1):
- RPS3 (P05750), 40S ribosomal protein uS3 RPS3: target of ubiquitin protein ligase activity, direct assay, during or as part of protein monoubiquitination, nonfunctional rRNA decay, PMID 30893611
